Organism: Desulfosudis oleivorans (strain DSM 6200 / JCM 39069 / Hxd3) (Desulfococcus oleovorans)

Sub-pathway: L-ectoine from L-aspartate 4-semialdehyde
Step 3 of 3: L-ectoine synthase, gene ectC (Dole_0960), UniProt A8ZWG2, EC 4.2.1.108
  (2S)-4-acetamido-2-aminobutanoate = L-ectoine + H2O [RHEA:17281]
  Function: Catalyzes the circularization of gamma-N-acetyl-alpha,gamma-diaminobutyric acid (ADABA) to ectoine (1,4,5,6-tetrahydro-2-methyl-4-pyrimidine carboxylic acid), which is an excellent osmoprotectant.
  Evidence for the pathway: by sequence model

Pathway: ectoine biosynthesis (amine and polyamine biosynthesis) in Desulfosudis oleivorans (strain DSM 6200 / JCM 39069 / Hxd3) (Desulfococcus oleovorans).
